SynGO synapse annotation of Arhgef15
Organism: Mus musculus
Type: Gene Ontology causal activity model
Rationale: Fig.1: "Ephexin5 inhibits spine outgrowth in a GEF-dependent manner" - "We found that shRNA-mediated knockdown of E5 led to increased spine outgrowth (0.62 ± 0.02 spines/10 μm/15 min) relative to EGFP alone (0.43 ± 0.04 spines/10 μm/15 min; p < 0.001) or scrambled shRNA (0.42 ± 0.06 spines/10 μm/15 min; p < 0.05; Fig. 1B)." Fig.4: "Ephexin5 is necessary for activity-induced spine outgrowth" - "To test whether E5 is necessary for activity-dependent spine outgrowth, we treated hippocampal slices from WT and E5 KO (Margolis et al., 2010) mice with vehicle or 30 μM bicuculline. As expected, in WT neurons, spine outgrowth increased following bicuculline treatment (0.53 ± 0.07 spines/10 μm/15 min) relative to vehicle-treated controls (0.28 ± 0.02 spines/10 μm/15 min; p < 0.05; Fig. 4A, B). In contrast, there was no increase in spine outgrowth on E5 KO cells treated with bicuculline (0.31 ± 0.02 spines/10 μm/15 min) over that observed on their vehicle-treated counterparts (0.31 ± 0.06 spines/10 μm/15 min; p = 0.9; Fig. 4A, B). Thus, surprisingly, Ephexin5 both restricts spine outgrowth and is necessary for activity-dependent increases in spine outgrowth.". Experimental description: - "Organotypic hippocampal slice cultures were prepared as described (Stoppini et al., 1991) from postnatal day (P)6-7 Sprague-Dawley rats..."

Annotated activities:
1. activity of Arhgef15 [RNAi, knockout, microscopy: PMID 28185854]
   part of: regulation of postsynapse assembly (occurs in glutamatergic synapse (part of hippocampal formation)) [PMID 28185854]

Gene products: Arhgef15